Pathway figure: Molecular pathways mediate CD8+ T cell cytotoxic activity
Paper: Mycobacterium tuberculosis specific CD8+ T cells and their role in immunity. Joshua S. M. Woodworth, et al. Crit Rev Immunol. ;26(4):317-352. PMC3134450, F2

Caption: Molecular pathways mediate CD8+ T cell cytotoxic activity. Efficient CTL-mediated lysis of target cells requires cell-cell interaction and CTL activation mediated by signaling via the TCR triggered by recognition of the class I MHC/peptide complex (not shown). T cell activation leads to polarization of the T cell and development of an immunological synapse between the CTL and the target cell. CTL induction of target cell death can be mediated by three distinct molecular pathways. The cytotoxic-granule exocytosis pathway is dependent upon perforin, a pore-forming protein, which facilitates the entry of granzymes into the target cell cytosol, where they induce apoptosis. Although this is the principal mechanism by which CTL kill target cells, activated CTL also express CD95L (FasL) which can bind to CD95 (Fas) on the target cell surface and initiate Fas-induced apoptosis. Finally, expression of membrane TNF or secretion of TNF by CTL can promote TNF receptor induced death of the target cells.
